# D-Lactic acid
Organism: Homo sapiens

Receptors in cell-cell communication lists:
1. HCAR1 (Hydroxycarboxylic acid receptor 1): listed by MEBOCOST, MetaLinksDB; metabolite receptor; metabolite activation; PMID 25881750, 34093243, 30728759, 25425080, 33659884, 26677077
2. SLC16A1 (Monocarboxylate transporter 1): listed by MEBOCOST; metabolite transporter; PMID 32144120, 22428047